# ArgR regulon

Organism: Oceanobacillus iheyensis HTE831
Source: RegPrecise 3
Regulator type: Transcription factor
Regulation mode: repressor (activator)
Size: 11 genes in 5 operons
Method: comparative genomics reconstruction; positions are relative to the first gene's start codon

Regulated operons:
Operon rocA
  Site: TTGAATTATTCTTCAA at -29 (score 4.2)
  rocA (OB1349): Delta-1-pyrroline-5-carboxylate dehydrogenase (EC 1.5.1.12)
Operon rocD
  Site: CTTAATGATAATTCTT at -50 (score 4.1)
  rocD (OB2287): Ornithine aminotransferase (EC 2.6.1.13)
Operon argF
  Sites: TTTTATATTTATACAA at -189 (score 4.6); TTGTATAATTATTCTT at -65 (score 4.5); TTGCATAATAATTCAT at -45 (score 5)
  argF (OB0460): Ornithine carbamoyltransferase (EC 2.1.3.3)
Operon argG-argH
  Sites: TTGAATTATTATGCAT at -67 (score 5); ATGCATATTAATGCAT at -57 (score 5.1); ATGCATAATAATTCAA at -47 (score 5)
  argG (OB3129): Argininosuccinate synthase (EC 6.3.4.5)
  argH (OB3128): Argininosuccinate lyase (EC 4.3.2.1)
Operon argC-argJ-argB-argD-carA-carB
  Sites: TCGCATATTAATGCAT at -110 (score 4.3); ATGCATAAATATTAAT at -100 (score 5.2); ATGTATTTTTATAATT at -86 (score 4.4); TTGCATAAACATACAA at -66 (score 4.4)
  argC (OB1075): N-acetyl-gamma-glutamyl-phosphate reductase (EC 1.2.1.38)
  argJ (OB1076): Glutamate N-acetyltransferase (EC 2.3.1.35) / N-acetylglutamate synthase (EC 2.3.1.1)
  argB (OB1077): Acetylglutamate kinase (EC 2.7.2.8)
  argD (OB1078): Acetylornithine aminotransferase (EC 2.6.1.11)
  carA (OB1079): Carbamoyl-phosphate synthase small chain (EC 6.3.5.5)
  carB (OB1080): Carbamoyl-phosphate synthase large chain (EC 6.3.5.5)

Biological process: Arginine biosynthesis; Arginine degradation
Effector: Arginine
Regulator family: ArgR
Regulator locus tag: OB1875
Regulog: ArgR - Bacillales
